2-chlorophenol
Homo sapiens, Comparative Toxicogenomics Database, MeSH C030683

2-chlorophenol results in decreased activity of protein:
- SULT1A1, SULT1A3, SULT1B1, SULT1E1 (PMID 39855580)
